Target: UPRT
Organism: Homo sapiens
Identifier: Q96BW1
Protein name: Uracil phosphoribosyltransferase homolog

Regulation collected from pathway and interaction resources:
Binding partners, no direction known: PYROXD1 [HPRD, HuRI, IntAct, SPIKE; PMID 16189514, 25416956, 31515488, 32296183]

Intercellular roles and location: intracellular